MNXR191871: Fe(III):ascorbate oxidorectuctase (electron-translocating)

Reaction: Ascorbate radical + Fe(2+) = Fe(3+) + L-ascorbate
Not balanced or not checked.
Compounds:
- Ascorbate radical (MNXM1106980; seedM:cpd00766)
- Fe(2+) (MNXM1370983; chebi:29033), Fe, charge 2, SMILES [Fe+2]
- Fe(3+) (MNXM1370984; chebi:29034), Fe, charge 3, SMILES [Fe+3]
- L-ascorbate (MNXM727871; chebi:38290), C6H7O6, charge -1, SMILES O=C1O[C@H]([C@@H](O)CO)C([O-])=C1O
EC numbers: 1.16.5.1 (Transferred entry: 7.2.1.3)

The same reaction in each source database:
- ModelSEED rxn16587 (Fe(III):ascorbate oxidorectuctase (electron-translocating); R09739): L-Ascorbate + Fe+3 = 2 H+ + Ascorbate radical + Fe+2
